DEGS2, delta(4)-desaturase, sphingolipid 2 (Homo sapiens)

Lipid-related gene in the LIPID MAPS Proteome Database (LMP006635). Gene ID 123099. UniProt Q6QHC5.

Synonyms: C14orf66; DES2; FADS8
Map Location: 14q32.2
EC Number: 1.-.-.-
Summary: This gene encodes a bifunctional enzyme that is involved in the biosynthesis of phytosphingolipids in human skin and in other phytosphingolipid-containing tissues. This enzyme can act as a sphingolipid delta(4)-desaturase, and also as a sphingolipid C4-hydroxylase. [provided by RefSeq, Oct 2008]
Function: Bifunctional enzyme which acts as both a sphingolipid delta(4)-desaturase and a sphingolipid C4-hydroxylase.
Induction: Up-regulated during keratinocyte differentiation. Not expressed at day 0 or day 3 after differentiation, detected on day 6 and increases by day 9.
Pathway: Membrane lipid metabolism; sphingolipid biosynthesis.
Similarity: Belongs to the fatty acid desaturase family. DEGS subfamily.
Subcellular Location: Endoplasmic reticulum membrane ; Multi-pass membrane protein .
Tissue Specificity: Highly expressed in skin, intestine and kidney.
BioCyc pathways: ceramide biosynthesis
Reactome pathways: Sphingolipid de novo biosynthesis
GO function: sphingolipid delta-4 desaturase activity (IEA); sphingosine hydroxylase activity (IEA)
GO process: ceramide biosynthetic process (IEA); small molecule metabolic process (TAS); sphinganine metabolic process (IEA); sphingolipid biosynthetic process (TAS); sphingolipid metabolic process (TAS)
GO component: endoplasmic reticulum membrane (TAS); integral component of membrane (IEA)
Domains: Fatty acid desaturase, type 1; Sphingolipid delta4-desaturase; Sphingolipid delta4-desaturase, N-terminal